Operon: arnBCADTEF
Species: Escherichia coli K-12 MG1655
Database: RegulonDB 14.5
Location: 2365910-2373278, forward strand
Promoter sequences: the transcription start is the capital letter

Genes in order:
1. arnB (b2253): UDP-4-amino-4-deoxy-L-arabinose aminotransferase
2. arnC (b2254): undecaprenyl-phosphate 4-deoxy-4-formamido-L-arabinose transferase
3. arnA (b2255): fused UDP-4-amino-4-deoxy-L-arabinose formyltransferase/UDP-glucuronate dehydrogenase
4. arnD (b2256): putative 4-deoxy-4-formamido-L-arabinose-phosphoundecaprenol deformylase ArnD
5. arnT (b2257): lipid IVA 4-amino-4-deoxy-L-arabinosyltransferase
6. arnE (b4544): undecaprenyl-phosphate-α-L-Ara4N flippase - ArnE subunit
7. arnF (b2258): undecaprenyl-phosphate-α-L-Ara4N flippase - ArnF subunit

Transcription units:
- arnB, arnC, arnA, arnD, arnT, arnE, arnF; activated by BasR-phosphorylated. Weak evidence, PMID 32211022, 25605366.
